# POLD3 mutation
KEGG variant 10714v1, Homo sapiens
Type: Loss of function
Gene: POLD3  DNA polymerase delta subunit 3 isoform 1

Variations:
  mutations; OmimVar: 611223

Networks:
  Nucleotide excision repair (nt06502)
  Base excision repair (nt06504)
  Double-strand break repair (nt06506)

Diseases:
  T-B+Severe combined immunodeficiency (H00091)

References:
  Mehawej C et al. POLD3 deficiency is associated with severe combined immunodeficiency, neurodevelopmental delay, and hearing impairment. Clin Immunol 251:109326 (2023) PMID:37030525
